MNXR183551: dihydrouridine synthase

Reaction: H(+) (MNXM1) + tRNA-uridines (MNXM722279) + NADPH (MNXM738702) = a 5,6-dihydrouridine in tRNA (MNXM22231) + NADP(+) (MNXM5)
Mass and charge balanced.
Compounds:
- H(+) (MNXM1; mnx:PROTON), H, charge 1, SMILES [H+]
- tRNA-uridines (MNXM722279; seedM:cpd28592), C9H10N2O12P2*2, charge -2, SMILES [*]OP(=O)([O-])OC[C@H]1O[C@@H](N2C=CC(=O)NC2=O)[C@H](O)[C@@H]1OP(=O)([O-])O[*]
- NADPH (MNXM738702; chebi:57783), C21H26N7O17P3, charge -4, SMILES NC(=O)C1=CN([C@@H]2O[C@H](COP(=O)([O-])OP(=O)([O-])OC[C@H]3O[C@@H](N4C=NC5=C4N=CN=C5N)[C@H](OP(=O)([O-])[O-])[C@@H]3O)[C@@H](O)[C@H]2O)C=CC1
- a 5,6-dihydrouridine in tRNA (MNXM22231; metacycM:tRNA-Dihydrouridines), C9H12N2O12P2*2, charge -2, SMILES [*]OP(=O)([O-])OC[C@H]1O[C@@H](N2CCC(=O)NC2=O)[C@H](O)[C@@H]1OP(=O)([O-])O[*]
- NADP(+) (MNXM5; chebi:58349), C21H25N7O17P3, charge -3, SMILES NC(=O)C1=CC=C[N+]([C@@H]2O[C@H](COP(=O)([O-])OP(=O)([O-])OC[C@H]3O[C@@H](N4C=NC5=C4N=CN=C5N)[C@H](OP(=O)([O-])[O-])[C@@H]3O)[C@@H](O)[C@H]2O)=C1
EC numbers: 1.1.1.-

The same reaction in each source database:
- ModelSEED rxn40578 (dihydrouridine synthase): NADP + tRNA-Dihydrouridines = NADPH + H+ + tRNA-uridines
